References for The Optogenetic Activator Channel/Optogenetic Indicator Sensor (OAC/OIS) Family (TC 1.D.239)

Marchal, G.A., V. Biasci, P. Yan, C. Palandri, M. Campione, E. Cerbai, L.M. Loew, and L. Sacconi. (2023). Recent advances and current limitations of available technology to optically manipulate and observe cardiac electrophysiology. Pflugers Arch. [Epub: Ahead of Print]